One subsystem of Ankrah2021 - Genome scale metabolic model of Drosophila gut microbe Acetobacter tropicalis (BioModels MODEL2002040004), a genome-scale metabolic model of Acetobacter tropicalis: 1 reaction.

reaction | equation | compartment | EC | gene rule | PMID
AT_biomass | 0.000223 10-Formyltetrahydrofolate [cytoplasm] + 2.6e-05 [2Fe-2S] iron-sulfur cluster [cytoplasm] + 0.000223 2-Octaprenyl-6-hydroxyphenol [cytoplasm] + 0.00026 [4Fe-4S] iron-sulfur cluster [cytoplasm] + 0.513689 L-Alanine [cytoplasm] + 0.000223 S-Adenosyl-L-methionine [cytoplasm] + 0.295792 L-Arginine [cytoplasm] + 0.241055 L-Asparagine [cytoplasm] + 0.241055 L-Aspartate [cytoplasm] + 75.5522 ATP [cytoplasm] + 2e-06 Biotin [cytoplasm] + 0.005205 Calcium [cytoplasm] + 0.005205 Chloride [cytoplasm] + 0.000576 CoA [cytoplasm] + 2.5e-05 Co2+ [cytoplasm] + 0.133508 CTP [cytoplasm] + 0.000709 Cu2+ [cytoplasm] + 0.09158 L-Cysteine [cytoplasm] + 0.026166 dATP [cytoplasm] + 0.027017 dCTP [cytoplasm] + 0.027017 dGTP [cytoplasm] + 0.026166 dTTP [cytoplasm] + 0.000223 FAD [cytoplasm] + 0.006715 Fe2+ [cytoplasm] + 0.007808 Fe3+ [cytoplasm] + 0.26316 L-Glutamine [cytoplasm] + 0.26316 L-Glutamate [cytoplasm] + 0.612638 Glycine [cytoplasm] + 0.215096 GTP [cytoplasm] + 70.0288 H2O [cytoplasm] + 0.094738 L-Histidine [cytoplasm] + 0.290529 L-Isoleucine [cytoplasm] + 0.195193 potassium [cytoplasm] + 0.019456 KDO(2)-lipid IV(A) [cytoplasm] + 0.450531 L-Leucine [cytoplasm] + 0.343161 L-Lysine [cytoplasm] + 0.153686 L-Methionine [cytoplasm] + 0.008675 magnesium [cytoplasm] + 0.000223 5,10-Methylenetetrahydrofolate [cytoplasm] + 0.000691 Mn2+ [cytoplasm] + 7e-06 Molybdate [cytoplasm] + 0.013894 two disacharide linked murein units, pentapeptide crosslinked tetrapeptide (A2pm->D-ala) (middle of chain) [periplasm] + 0.001831 NAD+ [cytoplasm] + 0.000447 NADP+ [cytoplasm] + 0.013013 Ammonium [cytoplasm] + 0.000323 nickel [cytoplasm] + 0.045946 phosphatidylethanolamine (dihexadecanoyl, n-C16:0) [cytoplasm] + 0.02106 phosphatidylethanolamine (dihexadec-9enoyl, n-C16:1) [cytoplasm] + 0.185265 L-Phenylalanine [cytoplasm] + 0.000223 Protoheme [cytoplasm] + 0.221055 L-Proline [cytoplasm] + 0.000223 Pyridoxal 5-phosphate [cytoplasm] + 0.000223 Riboflavin [cytoplasm] + 0.215792 L-Serine [cytoplasm] + 0.000223 Siroheme [cytoplasm] + 0.004338 Sulfate [cytoplasm] + 9.8e-05 Succinyl-CoA [cytoplasm] + 0.000223 5,6,7,8-Tetrahydrofolate [cytoplasm] + 0.000223 Thiamine diphosphate [cytoplasm] + 0.253687 L-Threonine [cytoplasm] + 0.056843 L-Tryptophan [cytoplasm] + 0.137896 L-Tyrosine [cytoplasm] + 5.5e-05 Undecaprenyl diphosphate [cytoplasm] + 0.144104 UTP [cytoplasm] + 0.423162 L-Valine [cytoplasm] + 0.000341 Zinc [cytoplasm] -> 75.3772 ADP [cytoplasm] + 75.3772 H+ [cytoplasm] + 75.3732 Phosphate [cytoplasm] + 0.773903 Diphosphate [cytoplasm] | several | - | - | -

Subsystem: Biomass